Kinetic measurements of one enzymatic reaction
Bos taurus: dihydroorotate dehydrogenase (quinone) (EC 1.3.5.2).
  - forward direction; rate law Michaelis-Menten; pH 8, 37 °C; Vmax 0.001333 ± 5e-05 mol s^-1 g^-1, concentration(Benzyl-S-dihydroorotate) 0 to 0.0005 M, Km(Benzyl-S-dihydroorotate) 1.36e-05 ± 1.9e-06 M, concentration(Ubiquinone) 6.8e-05 M

Reaction: Ubiquinone + Benzyl-S-dihydroorotate <-> Ubiquinol + Benzyl-S-orotate (SABIO-RK)